# Imidazolone
KEGG compound C06195
Also called: 4-Imidazolone; Imidazol-4-one

Properties
* Formula: C3H4N2O
* Exact mass: 84.0324
* Mol weight: 84.08

Reactions
* N-Formiminoglycine <=> Imidazolone + H2O (R04026, EC 3.5.2.-)
* 5-Aminoimidazole + H2O <=> Imidazolone + Ammonia (R04731, EC 3.5.4.8)

Pathways
* Purine metabolism (map00230)
* Metabolic pathways (map01100)

Cross-references
* PubChem: 8445
* ChEBI: 28470 51023
* J-GLOBAL: J776.713G
